4-hydroxy-2-nonenal detoxification

Organism: Homo sapiens
Source: HumanCyc (Pathway Commons 12) PWY-7112

Steps in order:

Reaction 1: glutathione + 4-hydroxy-2-nonenal → 4-hydroxy-2-nonenal-glutathione conjugate
4-hydroxy-2-nonenal + glutathione => 4-hydroxy-2-nonenal-glutathione conjugate
Takes place in: cytosol
Catalyst: glutathione S-transferase | Glutathione S-transferase P (GSTP1) | glutathione S-transferase A1 | Glutathione S-transferase A4 (GSTA4) | Glutathione S-transferase A5 (GSTA5) | Glutathione S-transferase A3 (GSTA3) [cytoplasm] | glutathione S-transferase A3-3 (GSTA3) (EC 2.5.1.18)
Where:
  4-hydroxy-2-nonenal = 4-hydroxynon-2-enal
  glutathione S-transferase A1 = complex of 2 glutathione S-transferase A1 subunit (GSTA1)
Next: step 2

Reaction 2: 4-hydroxy-2-nonenal-glutathione conjugate + H2O → 4-hydroxy-2-nonenal-[Cys-Gly] conjugate + L-glutamate
4-hydroxy-2-nonenal-glutathione conjugate + H2O => 4-hydroxy-2-nonenal-[Cys-Gly] conjugate + glt
Takes place in: cytosol
EC 3.4.19.9
Next: step 3

Reaction 3: 4-hydroxy-2-nonenal-[Cys-Gly] conjugate + H2O → 4-hydroxy-2-nonenal-[L-Cys] conjugate + glycine
4-hydroxy-2-nonenal-[Cys-Gly] conjugate + H2O => gly + 4-hydroxy-2-nonenal-[L-Cys] conjugate
Takes place in: cytosol
EC 3.4.11.2
Where:
  gly = glycine
Next: step 4

Reaction 4: 4-hydroxy-2-nonenal-[L-Cys] conjugate + acetyl-CoA → 4-hydroxy-2-nonenal-N-acetyl-L-cysteine + coenzyme A + H+
acetyl-CoA + 4-hydroxy-2-nonenal-[L-Cys] conjugate => 4-hydroxy-2-nonenal-N-acetyl-L-cysteine + coenzyme A + H+
Takes place in: cytosol
EC 2.3.1.80

Participating genes (6): GSTA1, GSTA3, GSTA4, GSTA5, GSTP1, glutathione S-transferase